Difeterol
KEGG drug group DG02077

Members:
D09748  Difeterol (JAN/INN)
D01701  Difeterol hydrochloride (JAN)
D09747  Difeterol phosphate (JAN)
